# CIAPIN1
Organism: Homo sapiens

Complexes listed under this subunit:
CIAPIN1 x2 [PDB; PDB:4m7r]
HT_DM_Cluster148: GLRX3, CIAPIN1, BOLA2 x2, JPT2, JPT1 [Compleat; PMID 22036573]